Type: protein
Organism: Homo sapiens

Targets:
1. [this protein] up-regulates the activity of Cullin 1-RBX1-Skp1 (complex) by binding. PMID 25778398
2. [this protein] destabilizes BIRC5 by binding. PMID 25778398

Regulator: FBXL7
Identifier: Q9UJT9
Protein name: F-box/LRR-repeat protein 7